Pathway figure: MUC1-C IS A TARGET IN LENALIDOMIDE RESISTANT MULTIPLE MYELOMA
Paper: MUC1-C IS A TARGET IN LENALIDOMIDE RESISTANT MULTIPLE MYELOMA. Li Yin, et al. Br J Haematol. ;178(6):914-926. PMC5591051, Figure 7
Candidate Homo sapiens genes, from OCR of the figure and alias matching: WNT2B, WNT9A, WNT5B, WNT10A, WNT2, WNT9B, WNT16, WNT11, WNT3A, WNT5A, WNT3, WNT4, WNT1, WNT8B, CTNNB1, WNT10B, WNT8A, WNT6, WNT7A, WNT7B

Caption: A. Schema depicting involvement of MUC1-C in activating the WNT/β-catenin pathway and thereby the induction of MYC, lenalidomide (LEN) resistance and CD44. B. Targeting MUC1-C with GO-203 and treatment with LEN induces reactive oxygen species (ROS) levels, which in turn (i) suppress WNT/β-catenin signalling (ii) downregulate MYC and CD44 expression, and (iii) reverse LEN resistance.
